EC 6.2.1.3: long-chain-fatty-acid-CoA ligase (BRENDA) (part 3 of 6)
Reaction: ATP + a long-chain fatty acid + CoA = AMP + diphosphate + an acyl-CoA
Variants in Homo sapiens: overexpression of ACSL5 decreases HepG2 cell viability and increases susceptibility to TRAIL- and TNFalpha-, but not FAS- induced apoptosis, whereas knockdown of ACSL5 reduces apoptosis susceptibility [Reinartz 2010]; F319A (site-directed mutagenesis) [Soupene 2010]; F319W (site-directed mutagenesis) [Soupene 2010]; F319Y (site-directed mutagenesis) [Soupene 2010]; H316L (site-directed mutagenesis) [Soupene 2010]; L316H (site-directed mutagenesis) [Soupene 2010]; mutants of full-length ACSL6 isoform 2 (F-Gate) and DELTAN-truncated version of isoform 1 (DELTAN-(Y-Gate)) are obtained by site-directed mutagenesis of the H/L residue pair at position 316 and of the F/Y residue pair at position 319. An ACSL6 construct with a tag at its C-terminus has a far lower activity than a construct with a tag fused to its N-terminus [Soupene 2010]; Y319A (site-directed mutagenesis) [Soupene 2010]; Y319F (site-directed mutagenesis) [Soupene 2010]; overexpression of ACSL1 results in a less marked increase in arachidonoyl-CoA synthesis [Golej 2011]
Subunits in Homo sapiens: dimer (SDS-PAGE) [Soupene 2006]
Molecular weight in Homo sapiens: 72000 Da (predicted molecular mass) [Soupene 2006]; 75000 Da (SDS-PAGE) [Sung 2007]
pH optimum in Homo sapiens: 7.5 (assay at) [Reinartz 2010]; 8 (assay at) [Soupene 2010]
Temperature optimum in Homo sapiens: 30 °C (assay at) [Reinartz 2010, Soupene 2010]
Thermal stability in Homo sapiens: heat inactivation does not distinguish between arachidonoyl-CoA synthetase, EC 6.2.1.15, and palmitoyl-CoA synthetase [Bakken 1989]
Cloning in Homo sapiens: expressed in COS-7 cells [Fraisl 2006]; expressed in Escherichia coli [Soupene 2006]; expressed in Pt-K2 cells [Milger 2006]; ACSL6 isoforms and truncated constructs, splicing variants, sequence organization, overview, expression of His-tagged full-length ACSL6 isoform 2 (F-Gate) and DELTAN-truncated version of isoform 1 (DELTAN-(Y-Gate)) in Escherichia coli strain BL21(DE3) membranes [Soupene 2010]; gene acs-3, quantitative reverse transcription PCR expression analysis [Chang 2011]; FACL3, quantitative real-time quantitative PCR expression analysis [Qiao 2011]; gene ACSL4, recombinant expression in Drosophila melanogaster dAcsl mutant and complementation of reversed distribution of Rab11 [Liu 2014]
Purification in Homo sapiens: partial [Bakken 1991]
Names used in Homo sapiens: FACL3/ACS3 [Qiao 2004]; long-chain fatty-acid-CoA ligase 3 [Qiao 2004, Qiao 2011]; LACS [Vessey 2004]; long-chain fatty acid:CoA ligase [Vessey 2004]; long-chain fatty acyl-CoA synthetase [Vessey 2004]; ACSL1 [Parkes 2006, Yao 2007, Golej 2011]; acyl-CoA synthetase-1 [Parkes 2006]; ACS [Fraisl 2006]; Acyl-CoA synthetase [Fraisl 2006, Milger 2006, Soupene 2010]; BGR [Fraisl 2006]; bubblegum-related protein [Fraisl 2006]; long chain acyl-CoA synthetase [Fujimoto 2006]; ACSL6 protein [Soupene 2006]; ACSL6_v1 [Soupene 2006]; ACSL6_v2 [Soupene 2006]; ACSL6_v3 [Soupene 2006]; ACSL6_v5 [Soupene 2006]; ACSL6_v6 [Soupene 2006]; long-chain acyl-CoA synthetases [Soupene 2006]; FACL4 [Sung 2007]; fatty acid-CoA ligase 4 [Sung 2007]; ACSL3 (specifically required for incorporation of fatty acids into phosphatidylcholine) [Yao 2007]; ACSL4 [Yao 2007, Liu 2014]; long chain acyl-CoA synthetase 3 [Yao 2007, Nchoutmboube 2013]; FATP4 [Milger 2006]; ACSL5 [Reinartz 2010, Golej 2011, Klaus 2013]; acyl-CoA synthetase 5 [Reinartz 2010, Klaus 2013]; the enzyme is a member of the ACSL gene family that catalyzes the activation of long-chain fatty acids for lipid biosynthesis [Reinartz 2010]; ACSL6 [Soupene 2010, Teodoro 2017]; ACSL [Chang 2011]; ACSL3 [Chang 2011, Golej 2011, Nchoutmboube 2013]; long-chain acyl-CoA synthetase [Chang 2011]; FACL3 [Qiao 2011]; Acsvl1 [Melton 2013]; FATP2 [Melton 2013]; fatty acid transport protein 2 [Melton 2013]; very long chain acyl-CoA synthetase 1 [Melton 2013]; FATP [Nchoutmboube 2013]; acyl-CoA synthetase long-chain family member 4 [Liu 2014]; long-chain acyl-CoA synthetase 6 [Teodoro 2017]

Protein in Mus musculus: studied in [Hartman 1989, Moriya-Sato 2000, Sheng 2005, Hall 2005, Richards 2005, Durgan 2006, Fraisl 2006, Golovko 2006, Matsuda 2008, Ellis 2010, Smith 2013]; Acsl1 (P41216) [Parkes 2006]; Acsl1 (P41216), Acsl5 (Q8JZR0), Acsl6 (Q91WC3), Acsl3 (Q9CZW4), Acsl4 (Q9QUJ7) [De Jong 2007, Yan 2015]; Slc27a3 (O88561) [Jia 2007]; Slc27a4 (Q91VE0) [Milger 2006]; Acsbg1 (Q99PU5) [Li 2006b]; Rgl2 (Q61193) [Cano 2006]
Natural substrates and products in Mus musculus: lipidosin may mediate the link between adrenoleukodystrophy protein dysfunction and the impairment of fatty acid metabolism in Xlinked adrenoleukodystrophy [Moriya-Sato 2000]; transcription of GR-LACS gene requires an Sp1/Sp3 binding element downstream of the transcriptional start sites which is essential for basal activity [Sheng 2005]; in vivo the loss of FATP4-mediated very long chain fatty acid uptake and/or esterification may underlie the null phenotype [Hall 2005]; inhibition of ACSL1 activity in adipocytes impairs fatty acid uptake, suggesting that esterification is essential for fatty acid transport. A constitutive interaction between the fatty acid transport protein FATP1 and ACSL1 contributes to efficient cellular uptake of long chain fatty acids in adipocytes through vectorial acylation [Richards 2005]; ATP + hexadecanoate + CoA -> AMP + diphosphate + hexadecanoyl-CoA [Ellis 2010]; ATP + octadecanoate + CoA -> AMP + diphosphate + octadecanoyl-CoA [Ellis 2010]; ATP + arachidonate + CoA -> AMP + diphosphate + arachidonoyl-CoA (preferred substrate) [Smith 2013]; ATP + a long-chain fatty acid + CoA -> AMP + diphosphate + a long-chain acyl-CoA [Yan 2015]
Substrates and products in Mus musculus: ATP + n-tetracosanoic acid + CoA -> AMP + diphosphate + n-tetracosanoyl-CoA [Hall 2005]; ATP + palmitate + CoA -> AMP + diphosphate + palmitoyl-CoA [Hall 2005, De Jong 2007, Jia 2007, Li 2006b]; ATP + oleate + CoA -> AMP + diphosphate + oleoyl-CoA [Richards 2005, Fraisl 2006, Milger 2006, Li 2006b]; ATP + arachidonate + CoA -> AMP + diphosphate + arachidonoyl-CoA [Fraisl 2006, Golovko 2006, De Jong 2007]; ATP + lignocerate + CoA -> AMP + diphosphate + lignoceroyl-CoA [Fraisl 2006, Jia 2007]; ATP + linoleate + CoA -> AMP + diphosphate + linoleoyl-CoA [Fraisl 2006]; ATP + palmitate + CoA -> AMP + diphosphate + palmitoyl-CoA (highest activity on palmitate) [Fraisl 2006]; ATP + eicosapentaenoate + CoA -> AMP + diphosphate + eicosapentaenoyl-CoA [De Jong 2007]; ATP + laurate + CoA -> AMP + diphosphate + lauroyl-CoA [De Jong 2007]; ATP + myristate + CoA -> AMP + diphosphate + myristoyl-CoA [De Jong 2007]; no activity for lignoceric acid [Li 2006b]; ATP + arachidonate + CoA -> AMP + diphosphate + arachidonoyl-CoA (preferred substrate of isoform ACSL4) [Yan 2015]; ATP + docosahexaenoate + CoA -> AMP + diphosphate + docosahexaenoyl-CoA (preferred substrate of isoform ACSL6) [Yan 2015]; ATP + eicosanoate + CoA -> AMP + diphosphate + eicosanoyl-CoA (preferred substrate of isoform ACSL4) [Yan 2015]; ATP + oleate + CoA -> AMP + diphosphate + oleoyl-CoA (preferred substrate of isoform ACSL3) [Yan 2015]
Cofactors in Mus musculus: ATP [Richards 2005, Fraisl 2006, Golovko 2006, De Jong 2007, Jia 2007, Milger 2006, Li 2006b, Ellis 2010, Smith 2013, Yan 2015]
Activators (+) in Mus musculus: alpha-synuclein (0.0063-0.634 mM) [Golovko 2006]
Inhibitors (-) in Mus musculus: Triacsin C (in intact cultured cells the inhibition of arachidonoyl-CoA synthetase, EC 6.2.1.15, is much greater than the inhibition of nonspecific acyl-CoA synthetase) [Hartman 1989]; Triacsin C (no effect on FATP4 acyl-CoA synthetase activity towards n-tetracosanoic acid, inhibits activity with palmitate with IC50 of 0.03 mM) [Hall 2005]; troglitazone (no effect on FATP4 acyl-CoA synthetase activity towards n-tetracosanoic acid up to 0.05 mM, inhibits activity with palmitate with IC50 of 0.02 mM) [Hall 2005]; Triacsin C (90% inhibition at 0.02 mM) [Richards 2005]; arachidonate (inhibits palmitoyl-CoA synthesis at high concentrations) [De Jong 2007]; not inhibited by thiazolidinediones; not inhibited by thiazolidinediones; not inhibited by triacsin C; not inhibited by triacsin C; not inhibited by triacsin C [De Jong 2007]; thiazolidinediones [De Jong 2007]; Triacsin C [De Jong 2007]; troglitazone (0.05 mM, 5% inhibition) [De Jong 2007]; Triacsin A (isolated from the culture filtrate of Streptomyces sp. SK-1894, the anti-atherosclerotic agent acts as selective enzyme inhibitor, it inhibits the synthesis of cholesteryl ester and triacylglycerol in peritoneal macrophages) [Matsuda 2008]; Triacsin C (isolated from the culture filtrate of Streptomyces sp. SK-1894, the anti-atherosclerotic agent acts as selective enzyme inhibitor, it inhibits the synthesis of cholesteryl ester and triacylglycerol in peritoneal macrophages) [Matsuda 2008]
IC50 in Mus musculus: 0.02 mM for troglitazone (no effect on FATP4 acyl-CoA synthetase activity towards n-tetracosanoic acid up to 0.05 mM, inhibits activity with palmitate with IC50 of 0.02 mM) [Hall 2005]; 0.03 mM for Triacsin C (no effect on FATP4 acyl-CoA synthetase activity towards n-tetracosanoic acid, inhibits activity with palmitate with IC50 of 0.03 mM) [Hall 2005]; 0.0001 mM for Triacsin C (inhibition of triacylglycerol synthesis) [Matsuda 2008]; 0.00016 mM for Triacsin A (inhibition of triacylglycerol synthesis) [Matsuda 2008]; 0.00018 mM for Triacsin A (inhibition of cholesteryl ester synthesis) [Matsuda 2008]; 0.00019 mM for Triacsin C (inhibition of cholesteryl ester synthesis) [Matsuda 2008]
KM in Mus musculus: 0.0048 mM for n-tetracosanoic acid [Hall 2005]; 0.013 mM for palmitate [Hall 2005]; 0.047 mM for CoA [Hall 2005]; 1.4 mM for ATP [Hall 2005]; 0.0337 mM for arachidonate [Golovko 2006]
Specific activity in Mus musculus: 0.723 µmol/min/mg [Hall 2005]
Function in Mus musculus: metabolism (long chain acyl CoA synthetase 4 is a key enzyme in steroidogenesis. It participates in steroid synthesis through of arachidonic acid release and steroidogenic acute regulatory protein induction) [Smith 2013]; physiological function (long-chain acyl-CoA synthetases induce apoptotic cell death via the c-Jun N-terminal kinase pathway) [Yan 2015]
Localisation in Mus musculus: membrane [Parkes 2006, Fraisl 2006, Jia 2007]; microsome [Fraisl 2006]; mitochondrion [Fraisl 2006, Jia 2007, Ellis 2010]; endoplasmic reticulum [Golovko 2006, Jia 2007, Milger 2006]; peroxisome [Jia 2007]; not found at the plasma membrane [Milger 2006]; mitochondrial membrane [Smith 2013]; endoplasmic reticulum (isoform ACSL3) [Yan 2015]; mitochondrion (isoform ACSL5) [Yan 2015]
Source tissue in Mus musculus: HSDM1C1 cell [Hartman 1989]; adrenal gland (expressed exclusively in brain, adrenal gland and testis) [Moriya-Sato 2000]; brain (expressed exclusively in brain, adrenal gland and testis) [Moriya-Sato 2000]; testis (expressed exclusively in brain, adrenal gland and testis) [Moriya-Sato 2000]; Leydig cell [Sheng 2005, Fraisl 2006]; testis (adult) [Sheng 2005]; brain [Hall 2005, Golovko 2006, Li 2006b]; intestine [Hall 2005]; liver [Hall 2005, Parkes 2006]; lung [Hall 2005]; skin [Hall 2005]; 3T3-L1 cell [Richards 2005]; adipocyte [Richards 2005, Ellis 2010]; heart [Durgan 2006, De Jong 2007]; myocardium [Durgan 2006]; germ cell [Fraisl 2006]; Sertoli cell [Fraisl 2006]; testis [Fraisl 2006]; skin fibroblast [Jia 2007]; adrenal gland [Li 2006b]; gonad [Li 2006b]; ovary [Li 2006b]; MA-10 cell [Cano 2006]; macrophage (peritoneal) [Matsuda 2008]; brown adipose tissue [Ellis 2010]; adrenocortical tumor cell [Smith 2013]; Y-1 cell [Smith 2013]; adrenal gland (isoform ACSL4) [Yan 2015]; fetus (isoform ACSL3) [Yan 2015]; liver (isoform ACSL1) [Yan 2015]; small intestine (isoform ACSL5) [Yan 2015]
Post-translational modification in Mus musculus: phosphoprotein (the phosphorylation of the enzyme by protein kinase A and protein kinase C is hormone-dependent. Phosphorylation occurs after active dimer formation) [Smith 2013]
Variants in Mus musculus: specific knockout of ACSL1 in mice leads to 30% increased fat mass when fed a low-fat diet, and normal fat mass with high-fat diet. The mutants incorporate oleate into fatty acids normally, but show 50-90% reduced fatty acid oxidation rates compared to the wild-type. The mutant mice are cold-intolerant and insensitive to beta3-adrenergic agonist activation, phenotype, overview [Ellis 2010]
Subunits in Mus musculus: fatty acid transport protein FATP1 and ACSL1 participate in an oligomeric complex in 3T3-L1 adipocytes. The interaction between ACSL1 and FATP1 is constitutive [Richards 2005]; homodimer (2 * 74000, SDS-PAGE) [Smith 2013]
Molecular weight in Mus musculus: 64000 Da (SDS-PAGE, only in the ovary) [Li 2006b]; 79000 Da (SDS-PAGE) [Li 2006b]; 74000 Da (2 * 74000, SDS-PAGE) [Smith 2013]; 150000 Da (gel filtration) [Smith 2013]
pH optimum in Mus musculus: 7.5 (substrate: palmitate) [Hall 2005]
pH range in Mus musculus: 6-9 (about 60% of maximal activity at pH 6.0 and pH 9.0) [Hall 2005]
Cloning in Mus musculus: expression in COS1 cells [Hall 2005]; expressed in COS-7 cells [Fraisl 2006]; expressed in MDCK cells [Milger 2006]; expression in COS-7 cells [Milger 2006]; expressed in COS cells [Li 2006b]
Names used in Mus musculus: lipidosin [Moriya-Sato 2000]; gonadotropin-regulated long-chain acyl CoA synthetase [Sheng 2005]; GR-LACS [Sheng 2005]; FATP4 (bifunctional enzyme, exhibiting both fatty acid transport and acyl-CoA synthetase activities) [Hall 2005]; fatty acid transport protein (bifunctional enzyme, exhibiting both fatty acid transport and acyl-CoA synthetase activities) [Hall 2005]; ACSL [Richards 2005, Durgan 2006]; ACSL1 [Richards 2005, Parkes 2006, De Jong 2007, Ellis 2010]; long-chain acyl coenzyme A synthetase 1 [Richards 2005]; acyl-CoA synthetase-1 [Parkes 2006, Ellis 2010]; long-chain acyl-CoA synthetase [Durgan 2006, Golovko 2006, De Jong 2007, Yan 2015]; ACS [Fraisl 2006, Golovko 2006, Matsuda 2008]; Acyl-CoA synthetase [Fraisl 2006, Milger 2006, Matsuda 2008]; BGR [Fraisl 2006]; bubblegum-related protein [Fraisl 2006]; ACSL3 [De Jong 2007]; ACSL4 [De Jong 2007, Smith 2013]; ACSL5 [De Jong 2007]; ACSL6 [De Jong 2007]; FATP4 [Jia 2007, Milger 2006]; fatty acid transport protein 4 [Jia 2007]; long chain acyl-CoA synthetase [Jia 2007, Li 2006b]; FACS [Li 2006b]; LACS [Li 2006b]; ACS4 [Cano 2006]; acyl-CoA synthetase 4 [Cano 2006]; long-chain acyl-CoA synthetase-1 [Ellis 2010]; long-chain acyl-CoA synthetase 4 [Smith 2013]; ACSL1 (isoform) [Yan 2015]; ACSL3 (isoform) [Yan 2015]; ACSL4 (isoform) [Yan 2015]; ACSL5 (isoform) [Yan 2015]; ACSL6 (isoform) [Yan 2015]

Protein in Escherichia coli: wild-type and mutant forms [Black 1997]; studied in [Black 1992, Kameda 1985b, Kameda 1981, Weimar 2002, Schmelter 2004]; multiple charge isoforms: 4.6, 5.0 and 5.6 [Kameda 1985a]
Natural substrates and products in Escherichia coli: ATP + long-chain carboxylic acid + CoA -> ? (enzyme plays a pivotal role in cellular homeostasis, particular in lipid metabolism) [Black 1997]; ATP + long-chain carboxylic acid + CoA -> ? (activates exogenous long-chain fatty acids concomitant with their transport across the inner membrane into metabolically active CoA thioesters) [Black 1992]; the enzyme plays a central role in intermediary metabolism by catalyzing the formation of acyl-CoA. The enzyme functions in the vectorial movement of exogenous fatty acids across the plasma membrane by acting as a metabolic trap, which results in the formation of acyl-CoA esters [Weimar 2002]; fatty acyl-CoA synthetase facilitates long chain fatty acid permeation of the inner membrane by a vectorial thioesterification [Schmelter 2004]
Substrates and products in Escherichia coli: ATP + decanoate + CoA -> AMP + diphosphate + decanoyl-CoA [Black 1997, Kameda 1985a, Kameda 1981, Weimar 2002]; ATP + myristate + CoA -> AMP + diphosphate + myristoyl-CoA [Black 1997, Kameda 1985a, Kameda 1981]; ATP + oleate + CoA -> AMP + diphosphate + oleoyl-CoA [Black 1997, Kameda 1981, Weimar 2002]; ATP + laurate + CoA -> AMP + diphosphate + lauroyl-CoA [Kameda 1985a, Kameda 1981]; ATP + octanoate + CoA -> AMP + diphosphate + octanoyl-CoA [Kameda 1985a, Kameda 1981]; ATP + palmitate + CoA -> AMP + diphosphate + palmitoyl-CoA [Kameda 1985a, Kameda 1981]; ATP + stearate + CoA -> AMP + diphosphate + stearoyl-CoA [Kameda 1985a, Kameda 1981]; ATP + long-chain carboxylic acid + CoA -> AMP + diphosphate + long-chain acyl-CoA (trans-DELTA9-18:1 fatty acid) [Kameda 1985b]; ATP + long-chain carboxylic acid + CoA -> AMP + diphosphate + long-chain acyl-CoA (trans-DELTA9-16:1 fatty acid) [Kameda 1985b]; ATP + heptadecanoate + CoA -> AMP + diphosphate + heptadecanoyl-CoA [Kameda 1981]; ATP + heptanoate + CoA -> AMP + diphosphate + heptanoyl-CoA [Kameda 1981]; ATP + hexanoate + CoA -> AMP + diphosphate + hexanoyl-CoA [Kameda 1981]; ATP + long-chain carboxylic acid + CoA -> AMP + diphosphate + long-chain acyl-CoA (active on fatty acids with chain length of 6 to 18 carbon atoms, and a maximum activity with laurate. Low affinity for the fatty acids C6 to C8) [Kameda 1981]; ATP + nonanoate + CoA -> AMP + diphosphate + nonanoyl-CoA [Kameda 1981]; ATP + palmitoleate + CoA -> AMP + diphosphate + palmitoleoyl-CoA [Kameda 1981]; ATP + pentadecanoate + CoA -> AMP + diphosphate + pentadecanoyl-CoA [Kameda 1981]; ATP + tridecanoate + CoA -> AMP + diphosphate + tridecanoyl-CoA [Kameda 1981]; ATP + undecanoate + CoA -> AMP + diphosphate + undecanoyl-CoA [Kameda 1981]
Metals and ions in Escherichia coli: salts (at low concentrations all salts, including the chaotropic salts, e.g. NaNO3, NaClO4 and KSCN, and thelyotropic salts, e.g. (NH4)2SO4 and potassium phosphate are equally effective in activation. At higher concentrations the chaotropic salts inhibit the enzyme activity. Activity can be recovered by dilution) [Kameda 1985b]
Inhibitors (-) in Escherichia coli: salts (at higher concentrations the chaotropic salts inhibit the enzyme activity, activity can be recovered by dilution. At low concentrations all salts, including the chaotropic salts and thelyotropic salts are equally effective in activation) [Kameda 1985b]
KM in Escherichia coli: 0.00017 mM for stearate (acyl-CoA synthetase-4.6) [Kameda 1985a]; 0.0002 mM for myristate (acyl-CoA synthetase-4.6) [Kameda 1985a]; 0.00021 mM for palmitate (acyl-CoA synthetase-4.6) [Kameda 1985a]; 0.00028 mM for stearate (acyl-CoA synthetase-5.6) [Kameda 1985a]; 0.00051 mM for laurate (acyl-CoA synthetase-5.6) [Kameda 1985a]; 0.00072 mM for Octanoate (acyl-CoA synthetase-4.6) [Kameda 1985a]; 0.0012 mM for myristate (acyl-CoA synthetase-5.6) [Kameda 1985a]; 0.0019 mM for laurate (acyl-CoA synthetase-4.6) [Kameda 1985a]; 0.002 mM for laurate (acyl-CoA synthetase-5.0) [Kameda 1985a]; 0.0021 mM for myristate (acyl-CoA synthetase-5.0) [Kameda 1985a]; 0.0029 mM for palmitate (acyl-CoA synthetase-5.6) [Kameda 1985a]; 0.004 mM for Decanoate (acyl-CoA synthetase-5.0) [Kameda 1985a]; 0.0059 mM for Octanoate (acyl-CoA synthetase-5.6) [Kameda 1985a]; 0.0063 mM for Decanoate (acyl-CoA synthetase-4.6) [Kameda 1985a]; 0.0083 mM for Decanoate (acyl-CoA synthetase-5.6) [Kameda 1985a]; 0.0091 mM for stearate (acyl-CoA synthetase-5.0) [Kameda 1985a]; 0.0125 mM for Octanoate (acyl-CoA synthetase-5.0) [Kameda 1985a]; 0.0143 mM for palmitate (acyl-CoA synthetase-5.0) [Kameda 1985a]; 0.025 mM for ATP (acyl-CoA synthetase-5.6) [Kameda 1985a]; 0.033 mM for ATP (acyl-CoA synthetase-5.0) [Kameda 1985a]; 0.034 mM for CoA (acyl-CoA synthetase-5.6) [Kameda 1985a]; 0.035 mM for CoA (acyl-CoA synthetase-5.0) [Kameda 1985a]; 0.05 mM for ATP (acyl-CoA synthetase-4.6) [Kameda 1985a]; 0.053 mM for CoA (acyl-CoA synthetase-4.6) [Kameda 1985a]; 0.0013 mM for Undecanoate [Kameda 1981]; 0.0015 mM for palmitoleate [Kameda 1981]; 0.0016 mM for laurate [Kameda 1981]; 0.0022 mM for Pentadecanoate [Kameda 1981]; 0.0024 mM for myristate (palmitate) [Kameda 1981]; 0.0034 mM for tridecanoate [Kameda 1981]; 0.0043 mM for Decanoate [Kameda 1981]; 0.0085 mM for oleate [Kameda 1981]; 0.0089 mM for stearate [Kameda 1981]; 0.0102 mM for heptadecanoate [Kameda 1981]; 0.0112 mM for hexanoate [Kameda 1981]; 0.026 mM for Heptanoate [Kameda 1981]; 0.033 mM for ATP (nonanoate) [Kameda 1981]; 0.0408 mM for Octanoate [Kameda 1981]; 0.06 mM for ATP (pH 7.5, 37°C, mutant enzyme G219A) [Weimar 2002]; 0.11 mM for ATP (pH 7.5, 37°C, mutant enzyme G216A) [Weimar 2002]; 0.13 mM for ATP (pH 7.5, 37°C, wild-type enzyme) [Weimar 2002]; 0.13 mM for ATP (pH 7.5, 37°C, mutant enzyme T214A) [Weimar 2002]; 0.44 mM for ATP (pH 7.5, 37°C, mutant enzyme K222A) [Weimar 2002]; 0.53 mM for ATP (pH 7.5, 37°C, mutant enzyme T217A) [Weimar 2002]
kcat in Escherichia coli: 0.003 s-1 for ATP (pH 7.5, 37°C, mutant enzyme T214A) [Weimar 2002]; 0.008 s-1 for ATP (pH 7.5, 37°C, mutant enzyme G216A) [Weimar 2002]; 0.008 s-1 for ATP (pH 7.5, 37°C, mutant enzyme K222A) [Weimar 2002]; 0.008 s-1 for ATP (pH 7.5, 37°C, mutant enzyme T217A) [Weimar 2002]; 0.017 s-1 for ATP (pH 7.5, 37°C, mutant enzyme G219A) [Weimar 2002]; 0.029 s-1 for ATP (pH 7.5, 37°C, wild-type enzyme) [Weimar 2002]
Specific activity in Escherichia coli: 1.103 µmol/min/mg [Kameda 1985b]; 0.24 µmol/min/mg [Kameda 1981]
Localisation in Escherichia coli: plasma membrane (fatty acyl-CoA synthetase facilitates long chain fatty acid permeation of the inner membrane by a vectorial thioesterification) [Schmelter 2004]
Post-translational modification in Escherichia coli: enzyme does not contain carbohydrate, phospholipid and fatty acid [Kameda 1985a]
Variants in Escherichia coli: N431A (18 site-directed mutantions within the fatty acyl-CoA synthetase structural gene fadD corresponding to the FACS signature. Only one substitution results in wild-type fatty acyl-CoA synthetase activity profiles, 10 substitutions with abolished or greatly diminished enzyme activity, and seven substitutions with altered fatty acid chain length specificity. Of these seven, five also have reduced activity compared with the wild-type enzyme) [Black 1997]; E361A (inactive mutant enzyme) [Weimar 2002]; G216A (the ratio of turnover number to Km-value for the reaction with oleate is 32.7% of the wild-type ratio) [Weimar 2002]; G219A (the ratio of turnover number to Km-value for the reaction with oleate is 1.3fold higher than the wild-type ratio) [Weimar 2002]; K222A (the ratio of turnover number to Km-value for the reaction with oleate is 8% of the wild-type ratio) [Weimar 2002]; T214A (the ratio of turnover number to Km-value for the reaction with oleate is 10.3% of the wild-type ratio) [Weimar 2002]; T217A (the ratio of turnover number to Km-value for the reaction with oleate is 6.7% of the wild-type ratio) [Weimar 2002]; Y213A (inactive mutant enzyme) [Weimar 2002]
Subunits in Escherichia coli: x * 62028, calculation from nucleotide sequence [Black 1992]; x * 42000, SDS-PAGE [Kameda 1985a]; dimer (2 * or 3 * 47000, SDS-PAGE) [Kameda 1981]; trimer (3 * or 2 * 47000, SDS-PAGE) [Kameda 1981]
Molecular weight in Escherichia coli: 62028 Da (x * 62028, calculation from nucleotide sequence) [Black 1992]; 42000 Da (x * 42000, SDS-PAGE) [Kameda 1985a]; 45000-47000 Da (gel filtration) [Kameda 1985b]; 50000 Da (sedimentation equilibrium ultracentrifugation) [Kameda 1985b]; 47000 Da (2 * or 3 * 47000, SDS-PAGE) [Kameda 1981]; 47000 Da (3 * or 2 * 47000, SDS-PAGE) [Kameda 1981]; 130000 Da (gel filtration, gradient PAGE) [Kameda 1981]
pH optimum in Escherichia coli: 7.8-8.9 (acyl-CoA synthetase-5.0) [Kameda 1985a]; 8.1 (acyl-CoA synthetase-4.6 and acyl-CoA synthetase-5.6. Acyl-CoA synthetase-4.6 has a second optimum at pH 8.5-9.4) [Kameda 1985a]; 8.5-9.4 (acyl-CoA synthetase-4.6 has a second optimum at pH 8.1) [Kameda 1985a]
Thermal stability in Escherichia coli: 46 °C (5 min: 22% loss of acyl-CoA synthetase-4.6 activity, 38% loss of acyl-CoA synthetase-5.6 activity, 80% loss of acyl-CoA synthetase 5.0 activity) [Kameda 1985a]; 4 °C (complete inactivation within 24 h) [Kameda 1981]
Stability in Escherichia coli: 100 mM potassium phosphate stabilizes at 4°C [Kameda 1985b]; ATP, stabilizes at 4EC [Kameda 1985b]
Storage in Escherichia coli: 4°C, 10 mM potassium phosphate, 12 h, 70% loss of activity. 100 mM potassium phosphate or ATP stabilizes [Kameda 1985b]; -70°C, indefinitely stable [Kameda 1981]
Names used in Escherichia coli: FACS [Weimar 2002, Schmelter 2004]; fatty acyl-CoA synthetase [Schmelter 2004]

References:
[Hartman 1989] Hartman, E.J.; Omura, S.; Laposata, M. Triacsin C: a differential inhibitor of arachidonoyl-CoA synthetase and nonspecific long chain acyl-CoA synthetase (1989), Prostaglandins, 37, 655-671.
[Bakken 1989] Bakken, A.M.; Farstad, M. Identical subcellular distribution of palmitoyl-CoA and arachidonoyl-CoA synthetase activities in human blood platelets (1989), Biochem. J., 261, 71-76.
[Bakken 1991] Bakken, A.M.; Farstad, M.; Holmsen, H. Identity between palmitoyl-CoA synthetase and arachidonoyl-CoA synthetase in human platelets? (1991), Biochem. J., 274, 145-152.
[Black 1997] Black, P.N.; Zhang, Q.; Weimar, J.D.; DiRusso, C.C. Mutational analysis of a fatty acyl-coenzyme A synthetase signature motif identifies seven amino acid residues that modulate fatty acid substrate specificity (1997), J. Biol. Chem., 272, 4896-4903.
[Black 1992] Black, P.N.; DiRusso, C.C.; Metzger, A.K.; Heimert, T.L. Cloning, sequencing, and expression of the fadD gene of Escherichia coli encoding acyl coenzyme A synthetase (1992), J. Biol. Chem., 267, 25513-25520.
[Kameda 1985a] Kameda, K.; Imai, Y. Isolation and characterization of the multiple charge isoforms of acyl-CoA synthetase from Escherichia coli (1985), Biochim. Biophys. Acta, 832, 343-350.
[Kameda 1985b] Kameda, K.; Suzuki, L.K.; Imai, Y. Further purification, characterization and salt activation of acyl-CoA synthetase from Escherichia coli (1985), Biochim. Biophys. Acta, 840, 29-36.
[Kameda 1981] Kameda, K.; Nunn, W.D. Purification and characterization of acyl coenzyme A synthetase from Escherichi coli (1981), J. Biol. Chem., 256, 5702-5707.
[Moriya-Sato 2000] Moriya-Sato, A.; Hida, A.; Inagawa-Ogashiwa, M.; Wada, M.R.; Sugiyama, K.; Shimizu, J.; Yabuki, T.; Seyama, Y.; Hashimoto, N. Novel acyl-CoA synthetase in adrenoleukodystrophy target tissues (2000), Biochem. Biophys. Res. Commun., 279, 62-68.
[Weimar 2002] Weimar, J.D.; DiRusso, C.C.; Delio, R.; Black, P.N. Functional role of fatty acyl-coenzyme A synthetase in the transmembrane movement and activation of exogenous long-chain fatty acids: Amino acid residues within the ATP/AMP signature motif of Escherichia coli FadD are required for enzyme activity and fatty acid transport (2002), J. Biol. Chem., 277, 29369-29376.
[Qiao 2004] Qiao, S.; Tuohimaa, P. The role of long-chain fatty-acid-CoA ligase 3 in vitamin D3 and androgen control of prostate cancer LNCaP cell growth (2004), Biochem. Biophys. Res. Commun., 319, 358-368.
[Sheng 2005] Sheng, Y.; Li, J.; Dufau, M.L.; Tsai-Morris, C.H. The gonadotropin-regulated long-chain acyl CoA synthetase gene: a novel downstream Sp1/Sp3 binding element critical for transcriptional promoter activity (2005), Gene, 360, 20-26.
[Vessey 2004] Vessey, D.A.; Kelley, M.; Warren, R.S. Characterization of triacsin C inhibition of short-, medium-, and long-chain fatty acid: CoA ligases of human liver (2004), J. Biochem. Mol. Toxicol., 18, 100-106.
[Schmelter 2004] Schmelter, T.; Trigatti, B.L.; Gerber, G.E.; Mangroo, D. Biochemical demonstration of the involvement of fatty acyl-CoA synthetase in fatty acid translocation across the plasma membrane (2004), J. Biol. Chem., 279, 24163-24170.
[Hall 2005] Hall, A.M.; Wiczer, B.M.; Herrmann, T.; Stremmel, W.; Bernlohr, D.A. Enzymatic properties of purified murine fatty acid transport protein 4 and analysis of acyl-CoA synthetase activities in tissues from FATP4 null mice (2005), J. Biol. Chem., 280, 11948-11954.
[Richards 2005] Richards, M.R.; Harp, J.D.; Ory, D.S.; Schaffer, J.E. Fatty acid transport protein 1 and long chain acyl CoA synthetase 1 interact in adipocytes (2005), J. Lipid Res., 47, 665-672.
[Parkes 2006] Parkes, H.A.; Preston, E.; Wilks, D.; Ballesteros, M.; Carpenter, L.; Wood, L.; Kraegen, E.W.; Furler, S.M.; Cooney, G.J. Overexpression of acyl-CoA synthetase-1 increases lipid deposition in hepatic (HepG2) cells and rodent liver in vivo (2006), Am. J. Physiol. Endocrinol. Metab., 291, E737-E744.
[Durgan 2006] Durgan, D.J.; Smith, J.K.; Hotze, M.A.; Egbejimi, O.; Cuthbert, K.D.; Zaha, V.G.; Dyck, J.R.; Abel, E.D.; Young, M.E. Distinct transcriptional regulation of long-chain acyl-CoA synthetase isoforms and cytosolic thioesterase 1 in the rodent heart by fatty acids and insulin (2006), Am. J. Physiol. Heart Circ. Physiol., 290, H2480-H2497.
[Fraisl 2006] Fraisl, P.; Tanaka, H.; Forss-Petter, S.; Lassmann, H.; Nishimune, Y.; Berger, J. A novel mammalian bubblegum-related acyl-CoA synthetase restricted to testes and possibly involved in spermatogenesis (2006), Arch. Biochem. Biophys., 451, 23-33.
[Golovko 2006] Golovko, M.Y.; Rosenberger, T.A.; Faergeman, N.J.; Feddersen, S.; Cole, N.B.; Pribill, I.; Berger, J.; Nussbaum, R.L.; Murphy, E.J. Acyl-CoA synthetase activity links wild-type but not mutant alpha-synuclein to brain arachidonate metabolism (2006), Biochemistry, 45, 6956-6966.
[De Jong 2007] De Jong, H.; Neal, A.C.; Coleman, R.A.; Lewin, T.M. Ontogeny of mRNA expression and activity of long-chain acyl-CoA synthetase (ACSL) isoforms in Mus musculus heart (2007), Biochim. Biophys. Acta, 1771, 75-82.
[Fujimoto 2006] Fujimoto, Y.; Onoduka, J.; Homma, K.J.; Yamaguchi, S.; Mori, M.; Higashi, Y.; Makita, M.; Kinoshita, T.; Noda, J.; Itabe, H.; Takanoa, T. Long-chain fatty acids induce lipid droplet formation in a cultured human hepatocyte in a manner dependent of acyl-CoA synthetase (2006), Biol. Pharm. Bull., 29, 2174-2180.
[Soupene 2006] Soupene, E.; Kuypers, F.A. Multiple erythroid isoforms of human long-chain acyl-CoA synthetases are produced by switch of the fatty acid gate domains (2006), BMC Mol. Biol., 7, 21.
[Sung 2007] Sung, Y.K.; Park, M.K.; Hong, S.H.; Hwang, S.Y.; Kwack, M.H.; Kim, J.C.; Kim, M.K. Regulation of cell growth by fatty acid-CoA ligase 4 in human hepatocellular carcinoma cells (2007), Exp. Mol. Med., 39, 477-482.
[Jia 2007] Jia, Z.; Moulson, C.L.; Pei, Z.; Miner, J.H.; Watkins, P.A. Fatty acid transport protein 4 is the principal very long chain fatty acyl-CoA synthetase in skin fibroblasts (2007), J. Biol. Chem., 282, 20573-20583.
[Yao 2007] Yao, H.; Ye, J. Long chain acyl-CoA synthetase 3-mediated phosphatidylcholine synthesis is required for assembly of very low density lipoproteins in human hepatoma Huh7 cells (2007), J. Biol. Chem., 283, 849-854.
[Milger 2006] Milger, K.; Herrmann, T.; Becker, C.; Gotthardt, D.; Zickwolf, J.; Ehehalt, R.; Watkins, P.A.; Stremmel, W.; Fuellekrug, J. Cellular uptake of fatty acids driven by the ER-localized acyl-CoA synthetase FATP4 (2006), J. Cell Sci., 119, 4678-4688.
[Li 2006b] Li, J.; Sheng, Y.; Tang, P.Z.; Tsai-Morris, C.H.; Dufau, M.L. Tissue-cell- and species-specific expression of gonadotropin-regulated long chain acyl-CoA synthetase (GR-LACS) in gonads, adrenal and brain. Identification of novel forms in the brain (2006), J. Steroid Biochem. Mol. Biol., 98, 207-217.
[Cano 2006] Cano, F.; Poderoso, C.; Cornejo Maciel, F.; Castilla, R.; Maloberti, P.; Castillo, F.; Neuman, I.; Paz, C.; Podesta, E.J. Protein tyrosine phosphatases regulate arachidonic acid release, StAR induction and steroidogenesis acting on a hormone-dependent arachidonic acid-preferring acyl-CoA synthetase (2006), J. Steroid Biochem. Mol. Biol., 99, 197-202.
[Matsuda 2008] Matsuda, D.; Namatame, I.; Ohshiro, T.; Ishibashi, S.; Omura, S.; Tomoda, H. Anti-atherosclerotic activity of triacsin C, an acyl-CoA synthetase inhibitor (2008), J. Antibiot., 61, 318-321.
[Reinartz 2010] Reinartz, A.; Ehling, J.; Leue, A.; Liedtke, C.; Schneider, U.; Kopitz, J.; Weiss, T.; Hellerbrand, C.; Weiskirchen, R.; Knuechel, R.; Gassler, N. Lipid-induced up-regulation of human acyl-CoA synthetase 5 promotes hepatocellular apoptosis (2010), Biochim. Biophys. Acta, 1801, 1025-1035.
[Soupene 2010] Soupene, E.; Dinh, N.P.; Siliakus, M.; Kuypers, F.A. Activity of the acyl-CoA synthetase ACSL6 isoforms: role of the fatty acid Gate-domains (2010), BMC Biochem., 11, 18.
[Ellis 2010] Ellis, J.M.; Li, L.O.; Wu, P.C.; Koves, T.R.; Ilkayeva, O.; Stevens, R.D.; Watkins, S.M.; Muoio, D.M.; Coleman, R.A. Adipose acyl-CoA synthetase-1 directs fatty acids toward beta-oxidation and is required for cold thermogenesis (2010), Cell Metab., 12, 53-64.
[Chang 2011] Chang, Y.S.; Tsai, C.T.; Huangfu, C.A.; Huang, W.Y.; Lei, H.Y.; Lin, C.F.; Su, I.J.; Chang, W.T.; Wu, P.H.; Chen, Y.T.; Hung, J.H.; Young, K.C.; Lai, M.D. ACSL3 and GSK-3beta are essential for lipid upregulation induced by endoplasmic reticulum stress in liver cells (2011), J. Cell. Biochem., 112, 881-893.
[Golej 2011] Golej, D.L.; Askari, B.; Kramer, F.; Barnhart, S.; Vivekanandan-Giri, A.; Pennathur, S.; Bornfeldt, K.E. Long-chain acyl-CoA synthetase 4 modulates prostaglandin E2 release from human arterial smooth muscle cells (2011), J. Lipid Res., 52, 782-793.
[Qiao 2011] Qiao, S.; Tuohimaa, P. Expression and vitamin D3 regulation of long-chain fatty-acid-CoA ligase 3 in human prostate cancer cells (2011), Prostaglandins Leukot. Essent. Fatty Acids, 84, 19-23.
[Smith 2013] Smith, M.E.; Saraceno, G.E.; Capani, F.; Castilla, R. Long-chain acyl-CoA synthetase 4 is regulated by phosphorylation (2013), Biochem. Biophys. Res. Commun., 430, 272-277.
[Melton 2013] Melton, E.M.; Cerny, R.L.; DiRusso, C.C.; Black, P.N. Overexpression of human fatty acid transport protein 2/very long chain acyl-CoA synthetase 1 (FATP2/Acsvl1) reveals distinct patterns of trafficking of exogenous fatty acids (2013), Biochem. Biophys. Res. Commun., 440, 743-748.
[Nchoutmboube 2013] Nchoutmboube, J.A.; Viktorova, E.G.; Scott, A.J.; Ford, L.A.; Pei, Z.; Watkins, P.A.; Ernst, R.K.; Belov, G.A. Increased long chain acyl-CoA synthetase activity and fatty acid import is linked to membrane synthesis for development of picornavirus replication organelles (2013), PLoS Pathog., 9, e1003401.
[Klaus 2013] Klaus, C.; Jeon, M.K.; Kaemmerer, E.; Gassler, N. Intestinal acyl-CoA synthetase 5: activation of long chain fatty acids and behind (2013), World J. Gastroenterol., 19, 7369-7373.
[Liu 2014] Liu, Z.; Huang, Y.; Hu, W.; Huang, S.; Wang, Q.; Han, J.; Zhang, Y.Q. dAcsl, the Drosophila ortholog of acyl-CoA synthetase long-chain family member 3 and 4, inhibits synapse growth by attenuating bone morphogenetic protein signaling via endocytic recycling (2014), J. Neurosci., 34, 2785-2796 .
[Teodoro 2017] Teodoro, B.G.; Sampaio, I.H.; Bomfim, L.H.; Queiroz, A.L.; Silveira, L.R.; Souza, A.O.; Fernandes, A.M.; Eberlin, M.N.; Huang, T.Y.; Zheng, D.; Neufer, P.D.; Cortright, R.N.; Alberici, L.C. Long-chain acyl-CoA synthetase 6 regulates lipid synthesis and mitochondrial oxidative capacity in human and rat skeletal muscle (2017), J. Physiol., 595, 677-693 .
[Yan 2015] Yan, S.; Yang, X.F.; Liu, H.L.; Fu, N.; Ouyang, Y.; Qing, K. Long-chain acyl-CoA synthetase in fatty acid metabolism involved in liver and other diseases an update (2015), World J. Gastroenterol., 21, 3492-3498 .